Platelet Activating Factor
Oryctolagus cuniculus, Comparative Toxicogenomics Database, MeSH D010972

Platelet Activating Factor results in decreased expression of mRNA:
- HGF, MET (PMID 15307983)

Interactions in context:
- Aporphines inhibits the reaction [Platelet Activating Factor binds to PTAFR protein] (PMID 11488464)
- cedrol inhibits the reaction [Platelet Activating Factor binds to PTAFR protein] (PMID 11488464)
- phenanthrene analog inhibits the reaction [Platelet Activating Factor binds to PTAFR protein] (PMID 11488464)
